MNXR148695: 4-(4-deoxy-alpha-D-galact-4-enuronosyl)-D-galacturonate lyase

Reaction: 2 H(+) + 2 5-dehydro-4-deoxy-D-glucuronate = 4-(4-Deoxy-alpha-D-gluc-4-enuronosyl)-D-galacturonate
Mass and charge balanced.
EC numbers: 4.2.2.6 (oligogalacturonide lyase)

The same reaction in each source database:
- KEGG R04382 (4-(4-deoxy-alpha-D-galact-4-enuronosyl)-D-galacturonate lyase): 4-(4-Deoxy-alpha-D-gluc-4-enuronosyl)-D-galacturonate <=> 2 5-Dehydro-4-deoxy-D-glucuronate
- KEGG R06249: G10113 <=> 2 5-Dehydro-4-deoxy-D-glucuronate
- MetaCyc OLIGOGALACTURONIDE-LYASE-RXN: 4-(4-deoxy-alpha-D-galact-4-enuronosyl)-D-galacturonate => 2 5-dehydro-4-deoxy-D-glucuronate
- Rhea 20269: 4-(4-deoxy-alpha-D-galact-4-enuronosyl)-D-galacturonate = 2 5-dehydro-4-deoxy-D-glucuronate
- ModelSEED rxn20491 (oligogalacturonide lyase; OGTE; OLIGOGALACTURONIDE-LYASE-RXN.c; oligogalacturonate lyase; unsaturated oligogalacturonate transeliminase): 4-(4-Deoxy-alpha-D-gluc-4-enuronosyl)-D-galacturonate = 2 5-keto-4-deoxyuronate
